A mathematical model

Component soma_compartment
  values: V_s = -64 mV, V_Na = 55 mV, g_Na_s = 3.2 mS per cm2, g_K_DR_s = 6.4 mS per cm2, g_Ca_T = 1.5 mS per cm2, g_K_Ca = 1.2 mS per cm2, g_A = 2 mS per cm2, g_h = 0.1 mS per cm2, Ca = 0 mM, k_Ca = 1 per second, K_Ca = 0.0004 mM, V_h = -30 mV, beta = 0.104 mMcm2 per uAs, I_APP = -6.7 uA per cm2
  I_Na_s = g_Na_s * h * (V_s - V_Na) * m_infinity^3
  I_K_DR_s = g_K_DR_s * (V_s - V_K) * n^2
  I_Ca_T = g_Ca_T * h_T * (V_s - V_Ca) * m_T^2
  I_K_Ca = g_K_Ca * Ca^4 / (Ca^4 + K_Ca^4) * (V_s - V_K)
  I_A = g_A * b * (V_s - V_K) * a^4
  I_h = g_h * m_h * (V_s - V_h)
  d(V_s)/dtime = 1000 * (I_APP - (I_Na_s + I_Ca_T + I_K_DR_s + I_K_Ca + I_A + I_h + g_c / p * (V_s - V_D))) / C_m
  d(Ca)/dtime = -(beta * I_Ca_T + k_Ca * Ca)
Component dendritic_compartment
  values: V_D = -77 mV, Na = 5.09 mM, K_p = 15 mM, R_pump = 18 uA per cm2, Na_eq = 8 mM, alpha = 0.173 mMcm2 per uAs, g_NMDA = 25 mS per cm2, g_Na_NMDA = 5 mS per cm2, g_L = 0.18 mS per cm2, Mg_o = 1.4 mM, K_Mg = 10 mM, q = 12.5 mV, V_NMDA = 0 mV, V_L = -50 mV, g_Ca_L = 0.19 mS per cm2, g_K_DR_D = 0.14 mS per cm2
  I_K_DR_D = g_K_DR_D * (V_D - V_K) * n^2
  phi_Na = Na^3 / (Na^3 + K_p^3)
  phi_Na_eq = Na_eq^3 / (Na_eq^3 + K_p^3)
  I_pump = R_pump * (phi_Na - phi_Na_eq)
  I_L = g_L * (V_D - V_L)
  I_NMDA = g_NMDA / (1 + Mg_o / K_Mg * exp((-V_D) / q)) * (V_D - V_NMDA)
  I_Na_NMDA = g_Na_NMDA / (1 + Mg_o / K_Mg * exp((-V_D) / q)) * (V_D - V_Na)
  I_D = I_NMDA + I_pump + I_L
  I_Ca_L = g_Ca_L * (V_D - V_Ca) * m_L^2
  d(V_D)/dtime = (-1000 * (I_Ca_L + I_K_DR_D + I_NMDA + I_pump + I_L + g_c / (1 - p) * (V_D - V_s))) / C_m
  d(Na)/dtime = alpha * (-I_Na_NMDA - I_pump * 3)
Component general_variables
  values: C_m = 1 uF per cm2, g_c = 0.1 mS per cm2, p = 0.5, V_Ca = 120 mV, V_K = -85 mV
Component gating_variables
  values: n = 0.002, h = 1, m_T = 0.1, m_L = 0.1, m_h = 0.1, a = 0.1, b = 0.1, h_T = 0.1
  m_infinity = 1 / (1 + exp((-(V_s + 35)) / 6.2))
  n_infinity = 1 / (1 + exp((-(V_s + 31)) / 5.3))
  h_infinity = 1 / (1 + exp((V_s + 30) / 8.3))
  m_T_infinity = 1 / (1 + exp((-(V_s + 55)) / 7))
  h_T_infinity = 1 / (1 + exp((V_s + 81) / 11))
  a_infinity = 1 / (1 + exp((-(V_s + 60)) / 10))
  b_infinity = 1 / (1 + exp((V_s + 70) / 5.7))
  m_h_infinity = 1 / (1 + exp((V_s + 80) / 8))
  m_L_infinity = 1 / (1 + exp((-(V_D + 20)) / 5.3))
  tau_h = 0.4 * (1 + 2 / (1 + exp((V_s + 25) / 5)))
  tau_n = 0.8 * (1 + 2 / (1 + exp((V_s + 25) / 10))) / (1 + exp((-(V_s + 70)) / 10))
  tau_m_L = 0.4 / (5 * exp((-(V_D + 11)) / 8.3) + (-(V_D + 11)) / 8.3 / (exp((-(V_D + 11)) / 8.3) - 1))
  tau_m_T = 1
  tau_h_T = 10
  tau_a = 0.5
  tau_b = 10
  tau_m_h = 190
  d(h)/dtime = (h_infinity - h) / tau_h
  d(n)/dtime = (n_infinity - n) / tau_n
  d(m_T)/dtime = (m_T_infinity - m_T) / tau_m_T
  d(m_L)/dtime = (m_L_infinity - m_L) / tau_m_L
  d(m_h)/dtime = (m_h_infinity - m_h) / tau_m_h
  d(a)/dtime = (a_infinity - a) / tau_a
  d(b)/dtime = (b_infinity - b) / tau_b
  d(h_T)/dtime = (h_T_infinity - h_T) / tau_h_T

This is Modeling N-methyl-D-aspartate-induced bursting in dopamine neurons (CellML model, repository biosimulations/biosimulations-physiome).

Publication: PMID 9053795

This is the more elaborate model based on the equations in the the appendix of the paper. The CellML model runs in both COR and OpenCell and the units are consistent, however it is unable to recreate the figures in the published paper.
ABSTRACT: Burst firing of dopaminergic neurons of the substantia nigra pars compacta can be induced in vitro by the glutamate agonist N-methyl-D-aspartate. It has been suggested that the interburst hyperpolarization is due to Na+ extrusion by a ouabain-sensitive pump (Johnson et al. (1992) Science 258, 665-667). We formulate and explore a theoretical model, with a minimal number of currents, for this novel mechanism of burst generation. This minimal model is further developed into a more elaborate model based on observations of additional currents and hypotheses about their spatial distribution in dopaminergic neurons (Hounsgaard (1992) Neuroscience 50, 513-518; Llinas et al. (1984) Brain Res. 294, 127-132). Using the minimal model, we confirm that interaction between the regenerative, inward N-methyl-D-aspartate-mediated current and the outward Na(+)-pump current is sufficient to generate the slow oscillation (approximately 0.5 Hz) underlying the burst. The negative-slope region of the N-methyl-D-aspartate channel's current-voltage relation is indispensable for this slow rhythm generation. The time-scale of Na(+)-handling determines the burst's slow frequency. Moreover, we show that, given the constraints of sodium handling, such bursting is best explained mechanistically by using at least two spatial, cable-like compartments: a soma where action potentials are produced and a dendritic compartment where the slow rhythm is generated. Our result is consistent with recent experimental evidence that burst generation originates in distal dendrites (Seutin et al. (1994) Neuroscience 58, 201-206). Responses of the model to a number of electrophysiological and pharmacological stimuli are consistent with known responses observed under similar conditions. These include the persistence of the slow rhythm when the tetrodotoxin-sensitive Na+ channel is blocked and when the soma is voltage-clamped at -60 mV. Using our more elaborate model, we account for details of the observed frequency adaptation in N-methyl-D-aspartate-induced bursting, the origin of multiple spiking and bursting mechanisms, and the interaction between two different bursting mechanisms. Besides reproducing several well established firing patterns, this model also suggests that new firing modes, not yet recorded, might also occur in dopaminergic neurons. This model provides mechanistic insights and explanations into the origin of a variety of experimentally observed membrane potential firing patterns in dopaminergic neurons, including N-methyl-D-aspartate-induced bursting and its dendritic origin. Such a model, capable of reproducing a number of realistic behaviors of dopaminergic neurons, could be useful in further studies of the basal ganglia-thalamocortical motor circuit. It may also shed light on bursting that involves N-methyl-D-aspartate channel activity in other neuron types.
The original paper reference is cited below.
Modeling N-methyl-D-aspartate-induced bursting in dopamine neurons, Y.X. Li, R. Bertram, and J. Rinzel, 1996, Neuroscience, 71, 397-410. PubMed ID: 9053795